TRNA-queuosine biosynthesis in Alicycliphilus denitrificans (strain DSM 14773 / CIP 107495 / K601)

Class: tRNA modification

Member: Epoxyqueuosine reductase, gene queG (Alide2_4039), UniProt F4G4E2, EC 1.17.99.6
  epoxyqueuosine(34) in tRNA + AH2 = queuosine(34) in tRNA + A + H2O [RHEA:32159]
  Cofactors: cob(II)alamin, [4Fe-4S] cluster
  Location: Cytoplasm
  Function: Catalyzes the conversion of epoxyqueuosine (oQ) to queuosine (Q), which is a hypermodified base found in the wobble positions of tRNA(Asp), tRNA(Asn), tRNA(His) and tRNA(Tyr).
  Evidence for the pathway: by sequence model
